Caption: Methodological workflow of the present research. Two categories of samples (carotid atherosclerosis samples, SARS-CoV-2 infected cells and organoids) were collected from SARS-CoV-2 infected hiPSC-derived brain cells and organoids both are included in the GSE157852 dataset and GSE 43292. Identifying common DEGs from two datasets using the R programming language. From the common DEGs, GO identification, KEGG pathway, PPIs network, TF and miRNA analysis, hub gene identification and module analysis was designed and based on those analysis drug molecule identification was performed.
Paper: Bioinformatics analysis of potential therapeutic targets for COVID-19 infection in patients with carotid atherosclerosis. Liang Yanchao, et al. J Infect Public Health. 2022 Apr;15(4):437-447. PMC8937610, F1
Pathway figure: Bioinformatics analysis of potential therapeutic targets for COVID-19 infection in patients with carotid atherosclerosis
